microRNA: hsa-miR-548au-5p
Species: Homo sapiens
Database: DIANA-TarBase

Experimentally supported targets (118):
ABHD2 ACSL4 ADAM17 ADNP2 ANP32A APAF1 ARID3A ARL6IP1 ARPP19 ATM BACH1 BCLAF1 BCLAF3 BMP2K BRWD1 CASP2 CCDC47 CELF2 CEMIP2 CEP70 CGAS CTNNB1 CTSC CYP27C1 DBNDD1
DCP1A DDIT4 DIP2B DUSP7 DVL3 E2F7 EAF1 ENPP4 F13A1 FAM135A FAM217B FAM78A FBXO21 FOXN2 FOXO1 FYTTD1 GFPT1 GNA13 HIVEP2 HYCC1 IFT38 IRF1 ITGAE ITGAV KIAA0040
KLF13 KLHL36 LIG4 LNPEP LRP6 LSM8 LY75 MAP3K20 MEF2A MIDEAS MTNAP1 MX1 MYLIP NBN NETO2 NIN NUP54 OAS2 OSTM1 PARP16 PBX3 PCGF5 PCNX4 PHTF2 PIK3R1
PPM1K PPP1R18 PPP1R27 PRDM1 PRRC1 PTEN PUM2 RALGAPB RDX RESF1 RORA RPA2 SDE2 SERBP1 SIRT1 SLC12A2 SLC15A4 SLC4A7 SOS1 SPATS2 SPOPL STK17B STOM SYNCRIP SYNRG
TBCEL TLCD4 TMED4 TMEM214 TMPO TRA2B TRERF1 TRIM59 TULP4 UBE2A UBE4A URB2 USP4 ZBTB38 ZC3H12C ZMAT3 ZMYM5 ZNF431
